MNXR114666: reaction in the MetaNetX namespace

Reaction: (S)-beta-Tyrosyl-[pcp] = 3-(4-Hydroxyphenyl)-3-oxopropanoyl-[pcp]
Not balanced or not checked.
Compounds:
- (S)-beta-Tyrosyl-[pcp] (MNXM163630; keggC:C21309), C9H10NO2S*, charge 0, SMILES [*]SC(=O)C[C@H](N)C1=CC=C(O)C=C1
- 3-(4-Hydroxyphenyl)-3-oxopropanoyl-[pcp] (MNXM166114; keggC:C21311), C9H7O3S*, charge 0, SMILES [*]SC(=O)CC(=O)C1=CC=C(O)C=C1

The same reaction in each source database:
- KEGG R11369: (S)-beta-Tyrosyl-[pcp] <=> 3-(4-Hydroxyphenyl)-3-oxopropanoyl-[pcp]
